Relations of Homo sapiens LOXL1 in HumanCyc, through Pathway Commons
These relations were computed from reaction records, so a cited paper may support only one of the underlying steps.

LOXL1 catalyses a step that follows the step catalysed by ABHD14B [PMID 31478652]; PARK7 [PMID 25416785].
LOXL1 catalyses a step that precedes the step catalysed by CAT [PMID 10666617, 12872997]; CPS1 [PMID 6249820, 7248316]; EPX; GLUL [PMID 8551033, 9359847]; GMPR; GMPR2; GNPDA1; GNPDA2; GPX1 [PMID 5549561, 8204670]; GPX2 [PMID 8428933]; GPX3 [PMID 41816, 3619451, 3668526, 3693360, 5246001, 9639555 and 2 more]; GPX5 [PMID 41816, 3619451, 3693360, 5246001, 9639555, 18936159 and 1 more]; GPX6 [PMID 41816, 3619451, 3693360, 5246001, 9639555, 18936159 and 1 more]; GPX7 [PMID 22157330]; GPX8; LPO [PMID 41816, 265188, 348097, 352945, 396883, 3349029 and 19 more]; PRDX1; PRDX2; PXDN [PMID 41816, 5246001, 15951440, 19729652, 22842973, 22976969 and 2 more]; PXDNL; TPO [PMID 41816, 67547, 1722671, 5246001].
LOXL1 controls production of ammonium; hydrogen peroxide [PMID 41816, 5246001].